A compound

[Properties]
Formula: C11H16ClN5
Exact mass: 253.1094
Mol weight: 253.7312

Name of this compound: Proguanil
KEGG compound C07631
Also called: Chloroguanide; N-(4-Chlorophenyl)-N'-(isopropyl)-imidodicarbonimidic diamide

[Comment]
Same as: D08428

[Cross-references]
CAS: 500-92-5
PubChem: 9833
ChEBI: 8455
PDB-CCD: XEW[PDBj]
NIKKAJI: J9.398J
